Reaction: 2-Methyl-6-solanyl-1,4-benzoquinol + S-adenosyl-L-methionine = S-adenosyl-L-homocysteine + Plastoquinone
Not balanced or not checked.

The same reaction in each source database:
- BiGG: S-Adenosyl-L-homocysteine + H+ + Plastoquinone = S-Adenosyl-L-methionine + 2-Methyl-6-solanyl-1,4-benzoquinol

Names: Plastoquinone biosynthesis 2

Source identifiers: BiGG PQBS2
MetaNetX MNXR162314
